Terpenoid biosynthesis in Origanum majorana (Sweet marjoram) (Majorana hortensis)

Class: Secondary metabolite biosynthesis

Member: Cytochrome P450 71D180, gene CYP71D180, UniProt P0DO40, EC 1.14.14.-, 1.14.14.51, 1.14.14.53
  gamma-terpinene + 2 reduced [NADPH--hemoprotein reductase] + 2 O2 => carvacrol + 2 oxidized [NADPH--hemoprotein reductase] + 3 H2O + 2 H(+) [RHEA:67404]
  (4S)-limonene + reduced [NADPH--hemoprotein reductase] + O2 => (1S,5R)-carveol + oxidized [NADPH--hemoprotein reductase] + H2O + H(+) [RHEA:17945]
  (4R)-limonene + reduced [NADPH--hemoprotein reductase] + O2 => (1R,5S)-carveol + oxidized [NADPH--hemoprotein reductase] + H2O + H(+) [RHEA:18957]
  Cofactors: heme
  Location: Membrane; Single-pass type II membrane protein
  Evidence for the pathway: experimental
